Organism: Homo sapiens
Type: enzyme
EC: 2.7.12.2
General function: Involved in protein kinase activity
Specific function: Phosphorylates MAP kinase p38. Seems to be active only in mitosis. May also play a role in the activation of lymphoid cells. When phosphorylated, forms a complex with TP53, leading to TP53 destabilization and attenuation of G2/M checkpoint during doxorubicin-induced DNA damage
Domains: Pkinase (PF00069)

Associated metabolites:
Adenosine triphosphate; ADP

Gene Ontology:
Function: atp binding; protein serine/threonine kinase activity; protein kinase activity; binding; adenyl ribonucleotide binding; adenyl nucleotide binding; purine nucleoside binding; nucleoside binding; kinase activity; transferase activity, transferring phosphorus-containing groups; transferase activity; catalytic activity
Process: cellular metabolic process; phosphorus metabolic process; phosphate metabolic process; phosphorylation; protein amino acid phosphorylation; metabolic process

References:
PMID 14702039, PMID 15489334, PMID 18669648, PMID 17081983, PMID 17924679, PMID 19413330, PMID 17344846, PMID 10781613, PMID 10779557, PMID 11378444, PMID 17482142

Protein: Lymphokine-activated killer T-cell-originated protein kinase (gene PBK, UniProt Q96KB5, HMDBP09526, locus 8p21.2); also called CT84, Cancer/testis antigen 84, MAPKK-like protein kinase, Nori-3, PDZ-binding kinase, SPK, Spermatogenesis-related protein kinase, T-LAK cell-originated protein kinase